Relations of Homo sapiens RPL23AP49 in Comparative Toxicogenomics Database, through Pathway Commons

RPL23AP49 is affected by acrylamide [PMID 32763439]; benzo[a]pyrene [PMID 32234424].